# proteasome component ECM29
KEGG ortholog K11886
Symbol: ECM29

Functional classification
- KEGG Orthology (KO) > Brite Hierarchies > Protein families: genetic information processing > Proteasome
- Proteasome > Eukaryotic proteasome > Proteasome interacting proteins (PIPs) > Other PIPs

Genes in model organisms
- Homo sapiens (human): ECPAS
- Mus musculus (house mouse): Ecpas
- Drosophila melanogaster (fruit fly): CG8858
- Caenorhabditis elegans (nematode): ecps-1, ecps-2
- Saccharomyces cerevisiae (budding yeast): ECM29
- Arabidopsis thaliana (thale cress): AT2G26780
- Rattus norvegicus (rat): Ecpas
- Danio rerio (zebrafish): ecpas
- Schizosaccharomyces pombe (fission yeast): ecm29
- Oryza sativa japonica (Japanese rice): 4349719, 4351436

References
- Leggett DS et al. Multiple associated proteins regulate proteasome structure and function. Mol Cell 10:495-507 (2002) doi:10.1016/S1097-2765(02)00638-X
- Gorbea C et al. Characterization of mammalian Ecm29, a 26 S proteasome-associated protein that localizes to the nucleus and membrane vesicles. J Biol Chem 279:54849-61 (2004) doi:10.1074/jbc.M410444200
